AMP biosynthesis via salvage pathway in Ehrlichia sennetsu (strain ATCC VR-367 / Miyayama) (Neorickettsia sennetsu)

Class: Purine metabolism

Sub-pathway: AMP from ADP
Step 1 of 1: Adenylate kinase, gene adk (NSE_0286), UniProt Q2GEB9, EC 2.7.4.3
  AMP + ATP = 2 ADP [RHEA:12973]
  Location: Cytoplasm
  Function: Catalyzes the reversible transfer of the terminal phosphate group between ATP and AMP. Plays an important role in cellular energy homeostasis and in adenine nucleotide metabolism.
  Evidence for the pathway: by sequence model
